Pathway: L-lysine biosynthesis via DAP pathway
Organism: Nitrosospira multiformis (strain ATCC 25196 / NCIMB 11849 / C 71)

Class: Amino-acid biosynthesis

Sub-pathway: (S)-tetrahydrodipicolinate from L-aspartate
Step 3 of 4: 4-hydroxy-tetrahydrodipicolinate synthase, gene dapA (Nmul_A1540), UniProt Q2Y8S8, EC 4.3.3.7
  L-aspartate 4-semialdehyde + pyruvate = (2S,4S)-4-hydroxy-2,3,4,5-tetrahydrodipicolinate + H2O + H(+) [RHEA:34171]
  Location: Cytoplasm
  Evidence for the pathway: by sequence model
Step 4 of 4: 4-hydroxy-tetrahydrodipicolinate reductase, gene dapB (Nmul_A0477), UniProt Q2YBT6, EC 1.17.1.8
  (S)-2,3,4,5-tetrahydrodipicolinate + NAD(+) + H2O = (2S,4S)-4-hydroxy-2,3,4,5-tetrahydrodipicolinate + NADH + H(+) [RHEA:35323]
  (S)-2,3,4,5-tetrahydrodipicolinate + NADP(+) + H2O = (2S,4S)-4-hydroxy-2,3,4,5-tetrahydrodipicolinate + NADPH + H(+) [RHEA:35331]
  Location: Cytoplasm
  Evidence for the pathway: by sequence model

Sub-pathway: LL-2,6-diaminopimelate from (S)-tetrahydrodipicolinate (succinylase route)
Step 1 of 3: 2,3,4,5-tetrahydropyridine-2,6-dicarboxylate N-succinyltransferase, gene dapD (Nmul_A1851), UniProt Q2Y7X5, EC 2.3.1.117
  (S)-2,3,4,5-tetrahydrodipicolinate + succinyl-CoA + H2O = (S)-2-succinylamino-6-oxoheptanedioate + CoA [RHEA:17325]
  Location: Cytoplasm
  Evidence for the pathway: by sequence model
Step 3 of 3: Succinyl-diaminopimelate desuccinylase, gene dapE (Nmul_A1852), UniProt Q2Y7X4, EC 3.5.1.18
  N-succinyl-(2S,6S)-2,6-diaminopimelate + H2O = (2S,6S)-2,6-diaminopimelate + succinate [RHEA:22608]
  Cofactors: Zn(2+), Co(2+)
  Function: Catalyzes the hydrolysis of N-succinyl-L,L-diaminopimelic acid (SDAP), forming succinate and LL-2,6-diaminopimelate (DAP), an intermediate involved in the bacterial biosynthesis of lysine and meso-diaminopimelic acid, an essential component of bacterial cell walls.
  Evidence for the pathway: by sequence model

Sub-pathway: DL-2,6-diaminopimelate from LL-2,6-diaminopimelate
Step 1 of 1: Diaminopimelate epimerase, gene dapF (Nmul_A2542), UniProt Q2Y5Z0, EC 5.1.1.7
  (2S,6S)-2,6-diaminopimelate = meso-2,6-diaminopimelate [RHEA:15393]
  Location: Cytoplasm
  Evidence for the pathway: by sequence model
